MNXR146146: Phosphatidylserine decarboxylase (n-C18:0)

Reaction: CO2 + 1,2-distearoylphosphatidylethanolamine = 2 H(+) + Phosphatidylserine (dioctadecanoyl, n-C18:0)
Mass and charge balanced.
Compounds:
- CO2 (MNXM13; chebi:16526), CO2, charge 0, SMILES O=C=O
- 1,2-distearoylphosphatidylethanolamine (MNXM733922; chebi:47764), C41H82NO8P, charge 0, SMILES CCCCCCCCCCCCCCCCCC(=O)OCC(COP(=O)(O)OCCN)OC(=O)CCCCCCCCCCCCCCCCC
- H(+) (MNXM1; mnx:PROTON), H, charge 1, SMILES [H+]
- Phosphatidylserine (dioctadecanoyl, n-C18:0) (MNXM740000; biggM:ps180), C42H80NO10P, charge -2, SMILES CCCCCCCCCCCCCCCCCC(=O)OCC(COP(=O)([O-])OCCNC(=O)[O-])OC(=O)CCCCCCCCCCCCCCCCC
EC numbers: 4.1.1.65 (phosphatidylserine decarboxylase)

The same reaction in each source database:
- BiGG PSD180 (Phosphatidylserine decarboxylase (n-C18:0)): CO2 CO2 + Phosphatidylethanolamine (dioctadecanoyl, n-C18:0) = H+ + Phosphatidylserine (dioctadecanoyl, n-C18:0)
- VMH PSD180: h + phosphatidylserine (dioctadecanoyl, n-C18:0) => Carbon dioxide + phosphatidylethanolamine (dioctadecanoyl, n-C18:0)
